Genetic and isotope ratio mass spectrometric evidence for the occurrence of starch degradation and cycling in illuminated Arabidopsis leaves
Genetic and isotope ratio mass spectrometric evidence for the occurrence of starch degradation and cycling in illuminated Arabidopsis leaves. Marouane Baslam, et al. PLoS One. 2017;12(2):e0171245. PMC5289593, F8

During the day, photosynthetically fixed carbon is either exported to the cytosol as triose phosphates by means of TPT to be subsequently converted into sucrose, and/or retained within the chloroplast to fuel starch biosynthesis. Starch is then degraded to maltose and glucose molecules that are either exported to the cytosol via MEX1 and pGlcT, respectively, or recycled back to starch. This interpretation of leaf starch metabolism previews that (i) hexose-phosphates and/or ADPG occurring in the cytosol enter the chloroplast for subsequent conversion into starch, (ii) CBC and the pPGM-AGP-SS starch biosynthetic pathway are not connected by pPGI, and (iii) pPGM and AGP play important roles not only in the de novo synthesis of starch from the CBC, but also in the scavenging of starch breakdown products. The enzyme activities involved are numbered as follows: 1, pPGI; 2, pPGM; 3, AGP; 4, SS; 5, β-amylase; 6, AMY; 7, debranching enzymes; 8, DPE1; 9, SP; 10, hexokinase. Enzymatic reactions involved in starch cycling are indicated with red arrows.
